A lipid-related gene of Saccharomyces cerevisiae S288c (LIPID MAPS Proteome Database).

EC Number: 3.1.1.3
Catalytic Activity: Triacylglycerol + H(2)O = diacylglycerol + a carboxylate.
Function: Releases specific fatty acids from neutral lipid triacylglycerols (TAG) thereby supplying fatty acids to a general acylation process. May have a specific role in sporulation
Function: Releases specific fatty acids from neutral lipid triacylglycerols (TAG) thereby supplying fatty acids to a general acylation process. May have a specific role in sporulation. {ECO:0000269 PubMed:16135509}.
Similarity: Contains 1 patatin domain
Similarity: Contains 1 patatin domain. {ECO:0000305}.
Subcellular Location: Lipid droplet. Membrane; Single-pass membrane protein. Note=Lipid particle.
BioCyc pathways: phospholipid remodeling (phosphatidate); phospholipid remodeling (phosphatidate, yeast); superpathway phosphatidate biosynthesis (yeast); triacylglycerol degradation
GO function: lysophosphatidic acid acyltransferase activity (IDA); triglyceride lipase activity (IDA)
GO process: lipid catabolic process (IEA); sporulation resulting in formation of a cellular spore (IEA); triglyceride mobilization (IDA)
GO component: integral component of membrane (IEA); lipid particle (IDA)
Domains: Acyl transferase/acyl hydrolase/lysophospholipase; Patatin/Phospholipase A2-related; Triacylglycerol lipase

Name of this entry: TGL5, Tgl5p (Saccharomyces cerevisiae S288c).